Ortholog: CREB-regulated transcription coactivator 2
KEGG ortholog K16333
Symbol: CRTC2, TORC2

## Pathways
* PI3K-Akt signaling pathway (map04151)
* AMPK signaling pathway (map04152)
* Glucagon signaling pathway (map04922)
* Insulin resistance (map04931)
* Human T-cell leukemia virus 1 infection (map05166)

## Genes in model organisms
* Homo sapiens (human): CRTC2
* Mus musculus (house mouse): Crtc2
* Rattus norvegicus (rat): Crtc2
* Danio rerio (zebrafish): LOC108179660

## References
* Conkright MD et al. TORCs: transducers of regulated CREB activity. Mol Cell 12:413-23 (2003) doi:10.1016/j.molcel.2003.08.013
* Iourgenko V et al. Identification of a family of cAMP response element-binding protein coactivators by genome-scale functional analysis in mammalian cells. Proc Natl Acad Sci U S A 100:12147-52 (2003) doi:10.1073/pnas.1932773100
